Phospholipid metabolism in Dechloromonas aromatica (strain RCB)

Class: Lipid metabolism

Member: Phosphate acyltransferase, gene plsX (Daro_2014), UniProt Q47EH2, EC 2.3.1.274
  a fatty acyl-[ACP] + phosphate = an acyl phosphate + holo-[ACP] [RHEA:42292]
  Location: Cytoplasm
  Evidence for the pathway: by sequence model
Member: Glycerol-3-phosphate acyltransferase, gene plsY (Daro_0533), UniProt Q47IP1, EC 2.3.1.275
  an acyl phosphate + sn-glycerol 3-phosphate = a 1-acyl-sn-glycero-3-phosphate + phosphate [RHEA:34075]
  Location: Cell inner membrane; Multi-pass membrane protein
  Function: Catalyzes the transfer of an acyl group from acyl-phosphate (acyl-PO(4)) to glycerol-3-phosphate (G3P) to form lysophosphatidic acid (LPA). This enzyme utilizes acyl-phosphate as fatty acyl donor, but not acyl-CoA or acyl-ACP.
  Evidence for the pathway: by sequence model
